13-methylmyristoyl-CoA (cpd23543) in ModelSEED biochemistry

formula C36H60N7O17P3S, charge -4, mass 991.0; SMILES CC(C)CCCCCCCCCCCC(=O)SCCNC(=O)CCNC(=O)[C@H](O)C(C)(C)COP(=O)([O-])OP(=O)([O-])OC[C@H]1O[C@@H](n2cnc3c(N)ncnc32)[C@H](O)[C@@H]1OP(=O)([O-])[O-]; InChIKey TZHWAJXXUMOTBV-VTINEICCSA-J

Synonyms: 13-methylmyristoyl-CoA(4-); 13-methyltetradecanoyl-CoA(4-); isopentadecanoyl-CoA

MetaCyc CPD-12705; ChEBI 70827

Formed in:
- NADPH + H+ + (2E)-13-methyltetradecenoyl-CoA => NADP + 13-methylmyristoyl-CoA (rxn50380)
Consumed in:
- L-Serine + H+ + 13-methylmyristoyl-CoA <=> CoA + CO2 + 3-dehydro-15-methylhexadecasphinganine (rxn50286)
- H+ + Malonyl-CoA + 13-methylmyristoyl-CoA <=> CoA + CO2 + 3-oxoisoheptadecanoyl-CoA (rxn50375)